16-hydroxy-ilicicolin A epoxide (cpd38792) in ModelSEED biochemistry

formula C23H30ClO5, charge -1; SMILES C/C(=C\Cc1c([O-])c(Cl)c(C)c(C=O)c1O)CC/C=C(\C)[C@@H](O)C[C@@H]1OC1(C)C; InChIKey DQMDYVQTDVZQLV-UZFWGDPLSA-M

ChEBI 146158

Formed in:
- NADPH + O2 + H+ + ilicicolin A epoxide => H2O + NADP + 16-hydroxy-ilicicolin A epoxide (rxn55398)
Consumed in:
- 16-hydroxy-ilicicolin A epoxide <=> ascofuranol (rxn55399)